hsa-miR-6515-5p
Homo sapiens, miRTarBase

Content: experimentally tested microRNA to target interactions; genes are those of the organism named

Repressed targets with strong evidence (1):
- GREM1 (gremlin 1, DAN family BMP antagonist): Luciferase reporter assay; PMID 32597574

Weak evidence from HITS-CLIP, PMID 19536157 (7):
- CD200R1 (CD200 receptor 1)
- HACD4 (3-hydroxyacyl-CoA dehydratase 4)
- ING5 (inhibitor of growth family member 5)
- KRTAP19-1 (keratin associated protein 19-1)
- MON1B (MON1 vesicular trafficking associated B)
- PTGS1 (prostaglandin-endoperoxide synthase 1)
- SLC2A8 (solute carrier family 2 member 8)

Weak evidence from HITS-CLIP, PMID 23313552 (4):
NEGR1 SRCAP TRIOBP ZFP91

Weak evidence from HITS-CLIP, PMID 23824327 (17):
GPRIN3, ANAPC16, CDK12, ATIC, DEFB105A, PIP4K2A, TRAPPC2, RASSF2, GALNT2, MRM3, POLG, GABRB2, IMMP2L, TMEM67, TIMM10B, SPC24, DEFB105B

Weak evidence from HITS-CLIP, PMID 24906430 (1):
- KCNQ5 (potassium voltage-gated channel subfamily Q member 5)

Weak evidence from HITS-CLIP, PMID 27418678 (2):
EFHC2, PTPN14

Weak evidence from HITS-CLIP, PMID 28735896 (1):
ADCY5

Weak evidence from PAR-CLIP, PMID 20371350 (6):
- CLDND1 (claudin domain containing 1)
- DENND4B (DENN domain containing 4B)
- GRWD1 (glutamate rich WD repeat containing 1)
- RTN3 (reticulon 3)
- SESN3 (sestrin 3)
- SLC27A1 (solute carrier family 27 member 1)

Weak evidence from PAR-CLIP, PMID 21572407 (1):
- RELCH (RAB11 binding and LisH domain, coiled-coil and HEAT repeat containing)

Weak evidence from PAR-CLIP, PMID 22012620 (1):
PODXL

Weak evidence from PAR-CLIP, PMID 22100165 (4):
ESF1, KIF6, OCA2, RAB6B

Weak evidence from PAR-CLIP, PMID 22291592 (1):
CSNK1G2

Weak evidence from PAR-CLIP, PMID 23446348 (7):
TXNIP TUBB2A ESPL1 TMEM167A SLC25A37 WBP2 PARVG

Weak evidence from PAR-CLIP, PMID 23592263 (35):
ATG13, ATP6V1F, ATXN7L3B, BCL9L, BTF3L4, CASKIN1, CS, EMP1, FBXO40, FN3K, HAND2, HBP1, LRP10, MATCAP1, NUAK2, PCSK9, PEDS1, PEDS1-UBE2V1, PKM, POLR2J3, PRR12, PSMD11, PSMF1, PTMA, SMG1,
TFPI, TMEM254, TNRC6B, UBE2S, UBE2V1, UBFD1, UPK3BL1, VPS37C, ZBTB7A, ZNF467

Weak evidence from PAR-CLIP, PMID 24398324 (3):
GIGYF1 MKNK2 SMARCAD1

Weak evidence from PAR-CLIP, PMID 26701625 (33):
- AMBRA1 (autophagy and beclin 1 regulator 1)
- ANKRD52 (ankyrin repeat domain 52)
- CASTOR2 (cytosolic arginine sensor for mTORC1 subunit 2)
- COL1A1 (collagen type I alpha 1 chain)
- DCXR (dicarbonyl and L-xylulose reductase)
- DMTN (dematin actin binding protein)
- DOT1L (DOT1 like histone lysine methyltransferase)
- E2F4 (E2F transcription factor 4)
- FGFR1 (fibroblast growth factor receptor 1)
- GABRQ (gamma-aminobutyric acid type A receptor subunit theta)
- GET3 (guided entry of tail-anchored proteins factor 3, ATPase)
- HIGD2A (HIG1 hypoxia inducible domain family member 2A)
- NACC2 (NACC family member 2)
- NCLN (nicalin)
- NFIC (nuclear factor I C)
- NFIX (nuclear factor I X)
- PGAP4 (post-GPI attachment to proteins GalNAc transferase 4)
- PPP1R13L (protein phosphatase 1 regulatory subunit 13 like)
- PPP2R2A (protein phosphatase 2 regulatory subunit Balpha)
- PTMS (parathymosin)
- RAB5B (RAB5B, member RAS oncogene family)
- REPIN1 (replication initiator 1)
- RNF40 (ring finger protein 40)
- SETD5 (SET domain containing 5)
- SETDB1 (SET domain bifurcated histone lysine methyltransferase 1)
- SFN (stratifin)
- SLC7A5 (solute carrier family 7 member 5)
- SOCS7 (suppressor of cytokine signaling 7)
- SOWAHC (sosondowah ankyrin repeat domain family member C)
- SPATA2 (spermatogenesis associated 2)
- TUBB (tubulin beta class I)
- UBE2D3 (ubiquitin conjugating enzyme E2 D3)
- ZMIZ1 (zinc finger MIZ-type containing 1)

Weak evidence from PAR-CLIP, PMID 27292025 (5):
- PPIA (peptidylprolyl isomerase A)
- ERGIC1 (endoplasmic reticulum-golgi intermediate compartment 1)
- BMP8A (bone morphogenetic protein 8a)
- ZDHHC9 (zDHHC palmitoyltransferase 9)
- RAB5C (RAB5C, member RAS oncogene family)
